Organism: Arabidopsis thaliana
Assembly: Heterotetramer

Components:
- jasmonates (CHEBI:24937), 1 copy
- zinc(2+) (CHEBI:29105), 3 copies
- COI1 (Coronatine-insensitive protein 1, UniProt O04197), 1 copy
- ASK5 (SKP1-like protein 5, UniProt Q9M1X4), 1 copy
- RBX1B (RING-box protein 1b, UniProt Q9M2B0), 1 copy
- CUL2 (Cullin-2, UniProt Q9SRZ0), 1 copy

EC: 2.3.2.27
Evidence: biological system reconstruction evidence based on inference from background scientific knowledge used in manual assertion (ECO:0005547)
References: PMID 21554755, PMID 20927106

Complex: SCF(COI1) ubiquitin ligase complex, variant CUL2-RBX1B-ASK5
Complex Portal accession: CPX-1496
Also called: CRL1 complex; Cullin-RING Ligase 1 complex; Cullin-RING ubiquitin Ligase 1 complex; Cullin-Really Interesting New Gene E3 Ligase 1; Cullin-RING E3 ubiquitin ligase 1; SCF-COI1 ubiquitin-ligase complex

SCF(COI1) is a member of the SCF (Skp1-Cullin-F-box) E3 ubiquitin ligase family, which catalyse the last step of ubiquitination cascade, promoting transfer of ubiquitin from an E2 enzyme to form a covalent bond with a substrate lysine. It perceives jasmonate signal and degrades Jasmonate ZIM Domain (JAZ) proteins, which repress the transcription factor MYC2 (Q39204) that binds to cis-acting elements of jasmonate response genes.

Properties: CUL2 is rigid and elongated and functions as a scaffold in the complex. ASK5 binds to the N-terminal Cullin repeat region 1 of CUL2 (CR1) and acts as an adapter recruiting the F-box protein COI1 which binds jasmonate and the substrate JAZ proteins. RBX1B binds to the C-terminal cullin-homology domain of CUL2 (CH) and recruits the E2 enzyme. N-terminal tri-helical F-box motif of COI1 binds to ASK5 via its C-terminal horseshoe-shaped solenoid domain formed by 18 tandem leucine-rich repeats (LRR). The top surface of the COI1 LRR domain has three long intra-repeat loops (loop-2, loop-12 and loop-14) that are involved in hormone and polypeptide substrate binding. The short Glu200-Val220 sequence of JAZ family protein TIFY10A (Q9LMA8) functions as the JAZ1 degron. Inositol pentakisphosphate functions as a cofactor of COI1 and potentiates jasmonate perception by the complex.

Gene Ontology: SCF ubiquitin ligase complex (GO:0019005); jasmonic acid mediated signaling pathway (GO:0009867); response to jasmonic acid (GO:0009753)